Reaction: acetate (MNXM26) + Chitosan (MNXM732462) = Chitin (MNXM46301) + H2O (WATER)
Not balanced or not checked.
Compounds:
- acetate (MNXM26; chebi:30089), C2H3O2, charge -1, SMILES CC(=O)[O-]
- Chitosan (MNXM732462; seedM:cpd11741)
- Chitin (MNXM46301; seedM:cpd11683)
- H2O (WATER; mnx:WATER), H2O, charge 0, SMILES [H]O[H]

The same reaction in each source database:
- ModelSEED: H2O + Chitin = Acetate + H+ + Chitosan

Names: Chitin amidohydrolase; Chitin deacetylase 1; R02333; chitin deacetylase
EC numbers: 3.5.1.41 (chitin deacetylase)
Source identifiers: ModelSEED rxn09401
MetaNetX MNXR136012
